Cytochrome P450 21-hydroxylase (gene P450-CYP21B, UniProt Q16874, HMDBP07366); also called SubName: Cytochrome P450, family 21, subfamily A, polypeptide 2, SubName: Cytochrome P450, family 21, subfamily A, polypeptide 2, isoform CRA_b, SubName: DJ34F7.3 (Cytochrome P450, subfamily XXIA (Steroid 21-hydroxylase, congenital adrenal hyperplasia), polypeptide 2 (CYP21, P450c21B)), SubName: Steroid 21-hydroxylase, SubName: cDNA, FLJ95495, Homo sapiens cytochrome P450, family 21, subfamily A, polypeptide 2(CYP21A2), mRNA

Organism: Homo sapiens
Type: enzyme
EC: 1.14.14.16
General function: Involved in monooxygenase activity
Domains: p450 (PF00067)

Associated metabolites
17alpha,21-Dihydroxypregnenolone; 17a-Hydroxypregnenolone; Pregnenolone; 21-Hydroxypregnenolone; Cortexolone; Progesterone; Deoxycorticosterone; Cortisol; 21-Deoxycortisol; Corticosterone

Gene Ontology
Function: cation binding; oxidoreductase activity; electron carrier activity; iron ion binding; monooxygenase activity; heme binding; ion binding; metal ion binding; binding; catalytic activity; transition metal ion binding
Process: oxidation reduction; metabolic process

References
PMID 14656967, PMID 19505723